A compound

Properties:
- Formula: C20H20NO4
- Exact mass: 338.1392
- Mol weight: 338.38

Reactions:
- 2 this compound + Oxygen <=> 2 Berberine + 2 H2O (R00044, EC 1.21.3.2)
- S-Adenosyl-L-methionine + this compound <=> S-Adenosyl-L-homocysteine + Palmatine (R03721, EC 2.1.1.118)
- Isocorypalmine + 2 Oxygen <=> this compound + 2 Hydrogen peroxide (R03722, EC 1.3.3.8)

Pathways:
- Isoquinoline alkaloid biosynthesis (map00950)
- Biosynthesis of alkaloids derived from shikimate pathway (map01063)
- Biosynthesis of secondary metabolites (map01110)

Classification:
- Phytochemical compounds > Alkaloids > Alkaloids derived from tyrosine > Isoquinoline alkaloids

The compound described above: Columbamine
KEGG compound C01795

Cross-references:
- CAS: 3621-36-1
- PubChem: 4922
- KNApSAcK: C00024667
- NIKKAJI: J8.189B
